palmitoyl-[acyl-carrier protein] (Homo sapiens): relations recorded in Recon X
Pathway Commons derived these pairs by rule from the database's reactions. Any PMIDs belong to those reactions, and may not test the pair.

palmitoyl-[acyl-carrier protein] is produced from 3-Oxostearoyl-[acp] [PMID 4452359, 6137188, 7567999, 7834997, 8962082, 11750882]; hexadecanoic acid [PMID 9159116]; holo-[acyl-carrier protein] [PMID 4452359, 6137188, 7567999, 7834997, 8962082, 9159116 and 1 more]; trans-Hexadec-2-enoyl-[acp] [PMID 7567999].
palmitoyl-[acyl-carrier protein] is used to produce 3-Oxostearoyl-[acp] [PMID 4452359, 6137188, 7567999, 7834997, 8962082, 11750882]; hexadecanoic acid [PMID 9159116]; holo-[acyl-carrier protein] [PMID 4452359, 6137188, 7567999, 7834997, 8962082, 9159116 and 1 more]; trans-Hexadec-2-enoyl-[acp] [PMID 7567999].
palmitoyl-[acyl-carrier protein] reacts with carboxyacetyl-[acyl-carrier protein] [PMID 4452359, 6137188, 7567999, 7834997, 8962082, 11750882].